Left side:
- L-proline [L-proline zwitterion] (inside): CHEBI:60039; formula C5H9NO2, charge 0; SMILES O=C([O-])[C@@H]1CCC[NH2+]1
Right side:
- L-proline [L-proline zwitterion] (outside): CHEBI:60039; formula C5H9NO2, charge 0; SMILES O=C([O-])[C@@H]1CCC[NH2+]1
Reaction SMILES (left to right): O=C([O-])[C@@H]1CCC[NH2+]1>>O=C([O-])[C@@H]1CCC[NH2+]1
Status: approved, transport across a membrane, chemically balanced.

Enzymes curated in Swiss-Prot (3 proteins, 3 organisms):
- Homo sapiens (Human): SLC36A4, Neutral amino acid uniporter 4 (Q6YBV0; experimental; PMID:21097500)
- Mus musculus (Mouse): Slc36a4, Neutral amino acid uniporter 4 (Q8CH36; by similarity)
- Xenopus laevis (African clawed frog): slc36a4, Neutral amino acid uniporter 4 (Q4KL91; by similarity)

Literature: PMID:21097500

These participants make up RHEA:73811: L-proline(in) = L-proline(out)
Cross-references: Reactome R-HSA-8870354.4
